Reaction: 1,1-dichloroethylene,NADPH:oxygen oxidoreductase (RH-hydroxylating or -epoxidizing)
KEGG reaction R07090

Equation
1,1-Dichloroethylene + NADPH + Oxygen + H+ <=> Chloroacetyl chloride + NADP+ + H2O

Compounds
H2O (C00001, H2O)
NADPH (C00005, C21H30N7O17P3)
NADP+ (C00006, C21H29N7O17P3)
Oxygen (C00007, O2)
H+ (C00080, H)
1,1-Dichloroethylene (C14039, C2H2Cl2)
Chloroacetyl chloride (C14859, C2H2Cl2O)

Substrate-product pairs
NADPH / NADP+ (RC00001)
1,1-Dichloroethylene / Chloroacetyl chloride (RC03360)

Pathways
Metabolism of xenobiotics by cytochrome P450 (map00980)

Enzymes
(EC 1.14.14.-)

Orthologs
cytochrome P450 family 2 subfamily E1 (CYP2E1, K07415): human CYP2E1

Comment
CYP2E1, CYP2F2/3/4
